Ligand: KLK2
Organism: Homo sapiens
Protein name: Kallikrein-2

Receptors in cell-cell communication lists:
- F2R (Proteinase-activated receptor 1): listed by CellChatDB v2; KLK signalling; secreted signaling; PMID 35102281
- F2RL1 (Proteinase-activated receptor 2): listed by CellChatDB v2; KLK signalling; secreted signaling; PMID 35102281